Pathway figure: Genetic engineering approach for increasing Alpha-santalene production
Paper: Combined metabolic engineering of precursor and co-factor supply to increase α-santalene production by Saccharomyces cerevisiae. Gionata Scalcinati, et al. Microb Cell Fact. 2012;11:117-117. PMC3527295, Figure 1
Possible Homo sapiens genes, matched automatically to the figure's text: DLAT, DLD, PDHB, PDHX, PDHA1, CTSC, PDHA2, IDI1, TCF23, C1QTNF5

Caption: Genetic engineering approach for increasing α-santalene production. (A) Expression plasmid pISP15 containing tHMG1 encoding truncated HMG-CoA reductase, a codon optimized santalene synthase gene (SanSynopt) PTEF1 and PPGK1 promoters as well as TADH1 and TCYC1 terminator sequences. (B) Integrated cassettes, rectangles containing arrows represent the promoters and their directionality, pentagons the genes and empty squares the terminators. (C) Scheme of the engineered mevalonate, prenyl phosphate and ammonium assimilation pathways and FPP branch point; overexpressed and deleted genes are highlighted. Pathway intermediates: G6P: glucose-6-phosphate, Acetyl-CoAcyt: cytosolic acetyl-CoA, HMG-CoA: 3-hydroxy-3-methylglutaryl-CoA, MVA: mevalonate, MVA-P: phosphomevalonate, MVA-PP: diphosphomevalonate, IPP: isopentenyl diphosphate, DMAPP: dimethylallyl diphosphate, GPP: geranyl diphosphate, FPP: farnesyl diphosphate, FOH: farnesol. Overexpressed genes are tHMG1 (encoding truncated HMG-CoA reductase), ERG20 (encoding FPP synthase), GDH2 (encoding NAD-dependent glutamate dehydrogenase), and SanSynopt (encoding α-santalene synthase). Deleted genes are GDH1 (encoding NADP-dependent glutamate dehydrogenase), LPP1 and DPP1 (both encoding lipid phosphate phosphatases). The promoter of the ERG9 gene (encoding squalene synthase) is replaced with PHXT1. Genes whose promoters contain Upc2 binding sites are indicated with a grey arrow: ERG13 (encoding HMG-CoA synthase), ERG12 (encoding mevalonate kinase), and ERG8 (encoding phosphomevalonate kinase). Additional genes indicated are ERG10 (encoding acetoacetyl-CoA thiolase), ERG19 (encoding diphosphomevalonate decarboxylase) and IDI (encoding IPP isomerase).
